A compound

Properties
  Formula: C46H83N3O15P2
  Exact mass: 979.5299
  Mol weight: 980.1098

Classification
  Lipids > GP  Glycerophospholipids > GP13 CDP-Glycerols > GP1301 CDP-diacylglycerols

This compound is 1-Hexadecanoyl-2-(9Z-octadecenoyl)-sn-glycero-3-cytidine-5'-diphosphate.
KEGG compound C13892
Also called: CDP-1-hexadecanoyl-2-(9Z-octadecenoyl)-sn-glycerol

Cross-references
  PubChem: 854137
  ChEBI: 34077
  3DMET: B05673
  NIKKAJI: J2.787.084H
